The Omp50 Porin (Omp50 Porin) Family (TC 1.B.60)
================================================

Transporter Classification Database family. Class 1: Channels/Pores; subclass 1.B: β-Barrel Porins. Superfamily: 50 Porin Outer Membrane Pore-forming Protein I (OMPP-I) Superfamily.

Thermophilic Campylobacters are enteropathogenic for humans. Bolla and coworkers showed that Omp50 is a Campylobacter species-specific porin produced in Campylobacter jejuni and Campylobacter lari but not in Campylobacter coli (Bolla et al. 2000; Bolla 2003). Dedieu et. al (2008) investigated regulation of the omp50 gene and found that its expression in C. jejuni was temperature-dependent but independent of growth phase and medium viscosity. The use of RT-PCR and omp50::lacZ fusions showed that growth temperature control occurred at the transcriptional level.

The promoter and coding sequence were cloned in an Escherichia coli-Campylobacter shuttle plasmid and transferred to E. coli and to a C. jejuni Omp50-deficient strain. Regulation of omp50 gene expression by growth temperature was observed in the recombinant C. jejuni strain, but not in E. coli. The same regulation was also observed in wild-type C. lari strains and in a C. coli strain supplemented by the plasmid, suggesting that omp50 expression is controlled by a mechanism conserved among Campylobacter species (Dedieu et al. 2008).

The Omp50 Porin family is most closely related to the Cyanobacterial Porin (CBP) Family (1.B.23) and is a member of the Porin Superfamily I.